Enzyme: LNX1
Organism: Homo sapiens
Modification: ubiquitination
Protein name: E3 ubiquitin-protein ligase LNX

Substrates and sites (the sources may list a subunit or partner of the modifying enzyme):
SUFU: Lys59 [SIGNOR; PMID 33608498]; Lys470 [SIGNOR; PMID 33608498]